EC 2.7.8.28, 2-phospho-L-lactate transferase (SABIO-RK enzyme)
Other names: (2S)-lactyl-2-diphospho-5'-guanosine:7,8-didemethyl-8-hydroxy-5-deazariboflavin 2-phospho-L-lactate transferase; LPPG:Fo 2-phospho-L-lactate transferase; LPPG:7,8-didemethyl-8-hydroxy-5-deazariboflavin 2-phospho-L-lactate transferase; MJ1256, lactyl-2-diphospho-(5')guanosine:Fo 2-phospho-L-lactate transferase; CofD
Class: Transferases > Transferring phosphorous-containing groups > Transferases for other substituted phosphate groups

Reactions measured:
- (2S)-Lactyl-2-diphospho-5'-guanosine + 7,8-Didemethyl-8-hydroxy-5-deazariboflavin <-> GMP + Coenzyme F420-0
- 7,8-Didemethyl-8-hydroxy-5-deazariboflavin + (2S)-Lactyl-2-diphospho-5'-adenosine <-> AMP + Coenzyme F420-0